Feedback pathways of AR, PTEN, and PI3K
The androgen/androgen receptor axis in prostate cancer. Eric Bluemn, et al. Curr Opin Oncol. ;24(3):251-257. PMC4161359, F2

Feedback pathways of AR, PTEN, and PI3K. AR transcriptional activity represses PI3K signaling through the expression of FKBP5. FKBP5 facilitates the dephosphorylation of AKT by PHLPP. PTEN loss, common in prostate cancer, increases PI3K pathway activity and may also repress AR. Two prominent hypotheses explaining the mechanism of PI3K activity and AR repression are presented. 1) Carver et al hypothesize that HER kinases induce expression of AR, and increased PI3K signaling inhibits HER kinases in an mTOR-dependent fashion. This decreases AR expression []. 2) Mullholland et al propose a mechanism by which PTEN negatively regulates the expression and activity of a number of proteins that modulate AR activity (EZH2, JUN, EGR1). PTEN loss deregulates these proteins, repressing AR expression []. Dashed lines indicate pathways where activity is downregulated by PTEN loss.

Candidate Homo sapiens genes, from OCR of the figure and alias matching: MTOR, AR, EZH2, JUN, FKBP5, EGR1
